Candidate Homo sapiens genes, from OCR of the figure and alias matching: C1QA, C1QB, ITGB2, ITGB4, TLR1, TLR2, TLR6, TLR4, JAG1, JAG2, SMAD2, SMAD3, CD84, MMP13, SMAD5, SMAD1, EGFL7

Caption: A simplified diagram of the model showing upregulation of MMP13 by pro-inflammatory cytokines, the protective effect of the TGFβ/Alk5/Smad2/3 pathway and the detrimental effect of TGFβ/Alk1/Smad1/5/8 pathway. The Cytoscape network suggests crosstalk between SMAD1 and other signalling pathways. Model components and interactions are shown with black font and lines respectively. Genes and interactions not currently in the model are shown in red.
Paper: Systems biology reveals how altered TGFβ signalling with age reduces protection against pro-inflammatory stimuli. David Hodgson, et al. PLoS Comput Biol. 2019 Jan;15(1):e1006685. PMC6363221, Fig 9
Pathway figure: Systems biology reveals how altered TGFB signalling with age reduces protection against pro-inflammatory stimuli
